A KEGG ortholog group

## Reactions catalysed
* 2,3-Dihydroxy-2'-carboxybiphenyl + Oxygen <=> 2-Hydroxy-6-oxo-6-(2-carboxyphenyl)-hexa-2,4-dienoate (R07801)

## Pathways
* Polycyclic aromatic hydrocarbon degradation (map00624)
* Metabolic pathways (map01100)
* Microbial metabolism in diverse environments (map01120)

This ortholog is 2'-carboxy-2,3-dihydroxybiphenyl 1,2-dioxygenase small subunit and ferredoxin fusion protein.
KEGG ortholog K14603
Symbol: flnD2

## Cross-references
* GO: 0034788

## References
* Habe H et al. Characterization of the upper pathway genes for fluorene metabolism in Terrabacter sp. strain DBF63. J Bacteriol 186:5938-44 (2004) PMID:15317800
